FBXO30 (F-box protein 30)
Signalling relations curated in SPIKE. Organism: Homo sapiens.

Interacts with: APC (Y2H) [PMID 20936779]